Pathway figure: Colorectal cancer metastasis signaling pathway
Paper: Molecular Characterization of Somatic Alterations in Dukes’ B and C Colorectal Cancers by Targeted Sequencing. Shafina-Nadiawati Abdul, et al. Front Pharmacol. 2017;8:465. PMC5513919, F7
Text mining of the figure suggests these Homo sapiens genes: ATR, BAD, CELP

Caption: Colorectal cancer metastasis signaling pathway. This pathway ranked fifth and second significantly affected canonical pathway in Dukes’ B and C, respectively. The key altered genes identified in both groups were circled in red, genes only altered in Dukes’ B were circled in blue and gene only altered in Dukes’ C was circled in yellow. Data were analyzed through the use of QIAGEN’s Ingenuity®Pathway Analysis (IPA®, QIAGEN Redwood City, www.qiagen. com/ingenuity).
